Organism: Danio rerio
Source: miRTarBase
Content: experimentally tested microRNA to target interactions; genes are those of the organism named

Repressed targets with strong evidence (1):
- cyb561d2 (cytochrome b561 family, member D2): Luciferase reporter assay; PMID 27267425

microRNA: dre-miR-216b
